A KEGG ortholog group

Name of this ortholog: Marseillevirus XRN1 5'-3' exoribonuclease
KEGG ortholog K27529
